Pathway figure: Pathways for ceramide metabolism
Paper: Clinical Application of Ceramide in Cancer Treatment. Kazuki Moro, et al. Breast Cancer. ;26(4):407-415. PMC7315770, F2

Caption: Pathways for ceramide metabolism. Ceramide synthesis has three main metabolic pathways; the de novo pathway, the salvage pathway, and sphingomyelin pathway. Ceramide is metabolized to ceramide-1-phosphate (C1P) and sphingosine-1-phosphate (S1P) through catabolic pathways. CDase, ceramidase; CerS, ceramide synthases; DES1, dihydroceramide desaturase 1; GBA, glucocerebrosidase; GCS, glucosylceramide synthase; SM, sphingomyelin; SphK, sphingosine kinase; SPP, S1P phosphatase.
